Organism: Rattus norvegicus
Source: iPTMnet
Note: the organism is that of the substrates

Substrates (phosphorylation sites) (9):
- Ppp1r9b (protein phosphatase 1, regulatory subunit 9B): S100 (UniProt); S116 (UniProt); PMID 12417592, 15228588
- Neurod1 (neuronal differentiation 1): S336 (UniProt); PMID 14741104
- Spr (sepiapterin reductase): S196 (UniProt); S214 (UniProt); S46 (UniProt); PMID 11825621
- Syn1 (synapsin I): S566 (UniProt); S603 (UniProt); PMID 22673903, 3118371
- Arrb2 (arrestin, beta 2): T383 (UniProt); PMID 12186555
- Mecp2 (methyl CpG binding protein 2): S421 (UniProt); PMID 17046689
- Creb1 (cAMP responsive element binding protein 1): S119 (UniProt); S128 (UniProt); PMID 1646483, 22673903
- Dlg1 (discs large MAGUK scaffold protein 1): S232 (UniProt); S39 (UniProt); PMID 12933808, 15044483
- Th (tyrosine hydroxylase): S19 (UniProt); S40 (UniProt); PMID 11502746

Enzyme: CaMK2
